# White beeswax (JP18)
KEGG drug D04969
Also called: Wax, white (NF); White wax (TN)

## Properties
Source: Apis indica, Apis mellifera, Apis

## Efficacy
Pharmaceutic aid (ointment base, stiffening)

## Classification
Therapeutic category of drugs in Japan > 7  Agents not mainly for therapeutic purpose > 71  Dispensing medicines > 712  Ointment bases > 7121  Oil bases
Risk category of Japanese OTC drugs > Third-class OTC drugs > Crude drugs > Beeswax
Crude drugs > Animals > Insects
Drugs listed in the Japanese Pharmacopoeia > Crude drugs

## Comment
Component of Absorptive ointment, Hydrophilic petrolatum
In case of crude: Apidae Apis honeycomb wax (refined)
Therapeutic category: 7121
Product: D04969<JP>
Product (mixture): D05239<JP> D05332<JP> D05354<JP>

## Cross-references
CAS: 8012-89-3
PubChem: 17398240
NIKKAJI: J269.255D
